Reaction: Triacylated phosphatidyl-myo-inositol monomannoside (MNXM1096711) + GDP-D-mannose (MNXM731352) = Triacylated phosphatidyl-myo-inositol dimannoside (MNXM1096712) + GDP (MNXM1103287)
Not balanced or not checked.
Compounds:
- Triacylated phosphatidyl-myo-inositol monomannoside (MNXM1096711; keggG:G13107)
- GDP-D-mannose (MNXM731352; keggG:G10614)
- Triacylated phosphatidyl-myo-inositol dimannoside (MNXM1096712; keggG:G13108)
- GDP (MNXM1103287; keggG:G10620)

The same reaction in each source database:
- KEGG: GDP-D-mannose + Triacylated phosphatidyl-myo-inositol monomannoside <=> GDP + Triacylated phosphatidyl-myo-inositol dimannoside

Names: GDP-D-mannose:triacylated-phosphatidyl-myo-inositol-monomannoside 6-alpha-D-mannosyltransferase; phosphatidyl-myo-inositol dimannoside synthase
EC numbers: 2.4.1.346 (phosphatidyl-myo-inositol dimannoside synthase)
Source identifiers: KEGG R12041
MetaNetX MNXR163616
